MNXR176996: RXN-7763.c

Reaction: phytyl phosphate + Nucleoside-Triphosphates = Nucleoside-Diphosphates + phytyl diphosphate
Mass and charge balanced.
Compounds:
- phytyl phosphate (MNXM12689; chebi:75483), C20H39O4P, charge -2, SMILES C/C(=C\COP(=O)([O-])[O-])CCC[C@H](C)CCC[C@H](C)CCCC(C)C
- Nucleoside-Triphosphates (MNXM588204; seedM:cpd27687), C5H8O12P3*2, charge -3, SMILES [*][C@@H]1[C@H](O)[C@@H](COP(=O)([O-])OP(=O)([O-])OP(=O)([O-])O)O[C@H]1[*]
- Nucleoside-Diphosphates (MNXM588202; seedM:cpd27685), C5H8O9P2*2, charge -2, SMILES [*][C@@H]1[C@H](O)[C@@H](COP(=O)([O-])OP(=O)([O-])O)O[C@H]1[*]
- phytyl diphosphate (MNXM741281; chebi:75434), C20H39O7P2, charge -3, SMILES C/C(=C\COP(=O)([O-])OP(=O)([O-])[O-])CCC[C@H](C)CCC[C@H](C)CCCC(C)C
EC numbers: 2.7.4.-

The same reaction in each source database:
- ModelSEED rxn24429 (RXN-7763.c): H+ + phytolmonophosphate + Nucleoside-Triphosphates = Phytyl diphosphate + Nucleoside-Diphosphates
- ModelSEED rxn24430 (RXN-7763.d): H+ + phytolmonophosphate + Nucleoside-Triphosphates = Phytyl diphosphate + Nucleoside-Diphosphates
- ModelSEED rxn24431 (RXN-7763.e): H+ + phytolmonophosphate + Nucleoside-Triphosphates = Phytyl diphosphate + Nucleoside-Diphosphates
